Kinase: Map3k5 (mitogen-activated protein kinase kinase kinase 5)
Organism: Mus musculus
Source: PhosphoSitePlus kinase-substrate dataset
Notation: residue and position, then seven residues on each side, with modifiable residues in lower case

Substrates (3):
- P2ry12 (purinergic receptor P2Y, G-protein coupled 12): T345 GGEPsEEtPM_____ (in vivo)
- Clock (clock circadian regulator): S845 LPRHRtDsLTDPSKV (in vivo); T843 QQLPRHRtDsLTDPS (in vivo)
- Map3k5 (mitogen-activated protein kinase kinase kinase 5): T845 GINPCtEtFTGtLQY in Pkinase (in vivo and in vitro)
